# small nucleolar RNA SNORD10
KEGG ortholog K27206
Symbol: SNORD10

Functional classification:
- KEGG Orthology (KO) > Brite Hierarchies > Protein families: genetic information processing > Spliceosome
- KEGG Orthology (KO) > Brite Hierarchies > RNA family > Non-coding RNAs
- Spliceosome > Splicing related RNAs
- Non-coding RNAs > Small nucleolar RNA

Genes in model organisms:
- Homo sapiens (human): SNORD10
- Mus musculus (house mouse): Gm25835
- Rattus norvegicus (rat): Snord10
- Danio rerio (zebrafish): 137496279

References:
- Tycowski KT et al. Modification of U6 spliceosomal RNA is guided by other small RNAs. Mol Cell 2:629-38 (1998) PMID:9844635
- Dieci G et al. Eukaryotic snoRNAs: a paradigm for gene expression flexibility. Genomics 94:83-8 (2009) PMID:19446021
